Reaction: 100 ATP (MNXM3) + 1-Phosphatidyl-myo-inositol (MNXM730340) = 100 ADP (MNXM40333) + phosphatidyl-1D-myo-3-inositol, yeast-specific (MNXM91267)
Not balanced or not checked.
Compounds:
- ATP (MNXM3; chebi:30616), C10H12N5O13P3, charge -4, SMILES NC1=NC=NC2=C1N=CN2[C@@H]1O[C@H](COP(=O)([O-])OP(=O)([O-])OP(=O)([O-])[O-])[C@@H](O)[C@H]1O
- 1-Phosphatidyl-myo-inositol (MNXM730340; seedM:cpd11822)
- ADP (MNXM40333; chebi:456216), C10H12N5O10P2, charge -3, SMILES NC1=NC=NC2=C1N=CN2[C@@H]1O[C@H](COP(=O)([O-])OP(=O)([O-])[O-])[C@@H](O)[C@H]1O
- phosphatidyl-1D-myo-3-inositol, yeast-specific (MNXM91267; seedM:cpd15287)

The same reaction in each source database:
- ModelSEED: ATP + 0.01 1-Phosphatidyl-myo-inositol = ADP + 0.01 phosphatidyl-1D-myo-3-inositol, yeast-specific

Names: 1-phosphatidylinositol 3-kinase, yeast-specific; PIN3K_SC

Source identifiers: ModelSEED rxn09538
MetaNetX MNXR144638
